Curated chemical-gene interactions, Comparative Toxicogenomics Database
Organism: Homo sapiens

The compound results in increased activity of protein:
- AHR (PMID 23419638)

The compound results in decreased activity of protein:
- HLCS (PMID 26303405)

The compound results in increased expression of mRNA:
- NOS3 (PMID 15740983)

Interactions in context:
- the compound inhibits the reaction [Sodium Chloride results in increased expression of HBEGF mRNA] (PMID 26800359)
- the compound inhibits the reaction [[PDGFA protein binds to PDGFB protein] which results in increased abundance of Reactive Oxygen Species] (PMID 16921400)
- the compound inhibits the reaction [[PDGFA protein binds to PDGFB protein] which results in increased secretion of VEGFA protein] (PMID 16921400)
- the compound inhibits the reaction [cobaltous chloride results in increased expression of VEGFA mRNA] (PMID 26800359)

Effects on cell and tissue processes:
- the compound results in decreased cellular response to reactive oxygen species, in Human Umbilical Vein Endothelial Cells, Cell Line (PMID 22683914)
- [the compound results in decreased cellular response to reactive oxygen species] which affects the localization of RELA protein, in Human Umbilical Vein Endothelial Cells, Cell Line (PMID 22683914)
- [the compound results in decreased cellular response to reactive oxygen species] which results in decreased expression of ICAM1 mRNA, in Human Umbilical Vein Endothelial Cells, Cell Line (PMID 22683914)
- [the compound results in decreased cellular response to reactive oxygen species] which results in decreased expression of MMP1 mRNA, in Human Umbilical Vein Endothelial Cells, Cell Line (PMID 22683914)
- [the compound results in decreased cellular response to reactive oxygen species] which results in decreased expression of MMP2 mRNA, in Human Umbilical Vein Endothelial Cells, Cell Line (PMID 22683914)
- [the compound results in decreased cellular response to reactive oxygen species] which results in decreased expression of MMP9 mRNA, in Human Umbilical Vein Endothelial Cells, Cell Line (PMID 22683914)
- [the compound results in decreased cellular response to reactive oxygen species] which results in decreased expression of SELE mRNA, in Human Umbilical Vein Endothelial Cells, Cell Line (PMID 22683914)
- [the compound results in decreased cellular response to reactive oxygen species] which results in decreased expression of VCAM1 mRNA, in Human Umbilical Vein Endothelial Cells, Cell Line (PMID 22683914)
- [the compound results in decreased cellular response to reactive oxygen species] which results in decreased positive regulation of cell death, in Human Umbilical Vein Endothelial Cells, Cell Line (PMID 22683914)
- [the compound results in decreased cellular response to reactive oxygen species] which results in decreased positive regulation of NF-kappaB transcription factor activity, in Human Umbilical Vein Endothelial Cells, Cell Line (PMID 22683914)
- [the compound results in decreased cellular response to reactive oxygen species] which results in decreased positive regulation of NIK/NF-kappaB signaling, in Human Umbilical Vein Endothelial Cells, Cell Line (PMID 22683914)
- [[the compound results in decreased cellular response to reactive oxygen species] which results in decreased positive regulation of NIK/NF-kappaB signaling] which affects the localization of RELA protein, in Human Umbilical Vein Endothelial Cells, Cell Line (PMID 22683914)
- [the compound results in decreased cellular response to reactive oxygen species] which results in decreased positive regulation of p38MAPK cascade, in Human Umbilical Vein Endothelial Cells, Cell Line (PMID 22683914)
- the compound affects positive regulation of transcription initiation by RNA polymerase II, in Hep G2 Cells (PMID 23419638)

Compound: cyanidin (MeSH C017154)
